HAT1 (histone acetyltransferase 1)
Signalling relations curated in SPIKE. Organism: Homo sapiens.

- Interacts with: YWHAZ [PMID 15161933]; ATG10 (IP) [PMID 20562859]